gly-L-met (cpd29693) in ModelSEED biochemistry

formula C7H14N2O3S, charge 0

Formed in:
- H2O [inside] + ATP [inside] + gly-L-met [outside] => ADP [inside] + Phosphate [inside] + H+ [inside] + gly-L-met [inside] (rxn30274)
- gly-L-met [inside] <=> gly-L-met [outside] (rxn30275)
Consumed in:
- H2O + gly-L-met <=> Glycine + L-Methionine (rxn30244)